Organism: Homo sapiens
Source: CollecTRI2
Regulator class: other regulator or complex
Content: signed links from curated resources and from text mining of abstracts (ExTRI2); counts in brackets are statements of an increase or a decrease

Repressed targets (1):
- GJA1 (gap junction protein alpha 1): GOA

Regulator: ACE (angiotensin I converting enzyme)
